LHX1-DT (Homo sapiens): relations recorded in Comparative Toxicogenomics Database

LHX1-DT is affected by Aflatoxin B2 alpha [PMID 30157460]; S-(1,2-dichlorovinyl)-L-cysteine [PMID 35811015]; acrylamide [PMID 32763439]; aflatoxin B1 [PMID 30157460]; benzo[a]pyrene [PMID 30157460]; benzo[e]pyrene [PMID 30157460]; lipopolysaccharide [PMID 35811015]; methapyrilene [PMID 30157460].